Operon: dolP
Organism: Escherichia coli K-12 MG1655
Source: RegulonDB 14.5
Location: 3296409-3296984, forward strand
Promoter sequences: the transcription start is the capital letter

Genes in order:
1. dolP (b3150): division and outer membrane stress-associated lipid-binding lipoprotein

Transcription units:
- dolP, from promoter dolPp2 (sigma24), start -337 from dolP, sequence aacggagcggcccagcttacctgccattgcactaaatactgataatgttgtcttaacggcGattgccaacgatcgcttaca. Weak evidence, PMID 16336047.
- dolP, from promoter dolPp1 (sigma24), start -60 from dolP, sequence atccgcattccttcgcatcgtagtgctcgcattcaggaaatgcatatgctgacggtaaatTgcctgtgcgatctgatcgat. Weak evidence.
